Type: synthetic organic

Targets:
1. squalene synthase [FDFT1] (inhibitor, inhibition; pIC50 6.9; human; PMID 15498666)
2. squalene synthase [Fdft1] (inhibitor, inhibition; pIC50 6.9; rat; PMID 15498666)

Ligand: 1-allyl-2-[3-(isopropylamino)propoxy]-9H-xanthen-9-one